Organism: Rattus norvegicus
Source: miRTarBase
Content: experimentally tested microRNA to target interactions; genes are those of the organism named

Repressed targets with strong evidence (1):
- Trim63 (tripartite motif containing 63): Luciferase reporter assay, qRT-PCR, Western blot (site AAUAUUUUGUAUGUUUUUAAAAUGUGAU); PMID 19574461

microRNA: rno-miR-23a-3p
